Relations of Homo sapiens SCNN1D in PathBank, through Pathway Commons
These relations were computed from reaction records, so a cited paper may support only one of the underlying steps.

SCNN1D catalyses a step that follows the step catalysed by SLC28A1; SLC28A2; SLC28A3; SLC29A1; SLC4A4 [PMID 1309946, 1325650, 7720699, 8626462, 8987816, 9037075 and 47 more].
SCNN1D catalyses a step that precedes the step catalysed by SLC28A2; SLC28A3; SLC29A1; SLC4A4 [PMID 1309946, 1325650, 7720699, 8626462, 8987816, 9037075 and 51 more].